Type: complex
Organism: Homo sapiens

Curated causal relations that act on it:
1. KNL1 complex (complex: ZWINT, KNL1) is a component of [this complex].
  Evidence (PMID 18007590): The 10-subunit KMN assembly (comprising KNL1, MIS12, and NDC80 complexes, designated KNL1C, MIS12C, and NDC80C) binds microtubules and regulates mitotic checkpoint function through NDC80C and KNL1C,
2. MIS12 complex (complex: PMF1, NSL1, MIS12, DSN1) is a component of [this complex].
  Evidence (PMID 18007590): The 10-subunit KMN assembly (comprising KNL1, MIS12, and NDC80 complexes, designated KNL1C, MIS12C, and NDC80C) binds microtubules and regulates mitotic checkpoint function through NDC80C and KNL1C,
3. Ndc80 complex (complex: NDC80, SPC24, NUF2, SPC25) is a component of [this complex].
  Evidence (PMID 18007590): The 10-subunit KMN assembly (comprising KNL1, MIS12, and NDC80 complexes, designated KNL1C, MIS12C, and NDC80C) binds microtubules and regulates mitotic checkpoint function through NDC80C and KNL1C,

Regulated entity: KMN network
Identifier: SIGNOR-C366
Members: Ndc80 complex, MIS12 complex, KNL1 complex